a nascent peptidoglycan (meso-DAP containing) (cpd35261) in ModelSEED biochemistry

formula C129H203N14O47P2R, charge -6; SMILES *O[C@H]1[C@H](O)[C@@H](NC(C)=O)[C@H](O[C@H]2[C@H](O[C@H](C)C(=O)N[C@@H](C)C(=O)N[C@H](CCC(=O)N[C@@H](CCC[C@@H]([NH3+])C(=O)[O-])C(=O)N[C@H](C)C(=O)[O-])C(=O)[O-])[C@@H](NC(C)=O)[C@H](O[C@H]3[C@H](O)[C@@H](NC(C)=O)[C@H](O[C@H]4[C@H](O[C@H](C)C(=O)N[C@@H](C)C(=O)N[C@H](CCC(=O)N[C@@H](CCC[C@@H]([NH3+])C(=O)[O-])C(=O)N[C@H](C)C(=O)[O-])C(=O)[O-])[C@@H](NC(C)=O)[C@@H](OP(=O)([O-])OP(=O)([O-])OC/C=C(/C)CC/C=C(/C)CC/C=C(/C)CC/C=C(/C)CC/C=C(/C)CC/C=C(/C)CC/C=C(/C)CC/C=C(/C)CC/C=C(\C)CC/C=C(\C)CCC=C(C)C)O[C@@H]4CO)O[C@@H]3CO)O[C@@H]2CO)O[C@@H]1CO

MetaCyc CPD-18807

Consumed in:
- a nascent peptidoglycan (meso-DAP containing) <=> a mature peptidoglycan strand with 1,6-anhydro-MurNAc terminus + a nascent peptidoglycan (meso-DAP containing) with GlcNAc terminus (rxn47317)
- a nascent peptidoglycan (meso-DAP containing) <=> a nascent peptidoglycan (meso-DAP containing) with GlcNAc terminus + GlcNAc-1,6-anhydro-MurNAc-(L-alanyl-gamma-D-glutamyl-meso-2,6-diaminopimeloyl-D-alanine) tetrapeptide (rxn60191)